Candidate Homo sapiens genes, from OCR of the figure and alias matching: BIN2

Caption: DEG-enrichment of the plant hormone signal transduction pathway by KEGG annotation. The key regulatory components in multiple hormone response pathways are presented as their names (red, up-regulated; green, down-regulated). Gene IDs and fold changes in transcript abundance are indicated in Additional file
Paper: Integrated mRNA and microRNA transcriptome variations in the multi-tepal mutant provide insights into the floral patterning of the orchid Cymbidium goeringii. Fengxi Yang, et al. BMC Genomics. 2017;18:367. PMC5426072, F8
Pathway figure: DEG-enrichment of the plant hormone signal transduction pathway by KEGG annotation
